Organism: Homo sapiens

Regulation collected from pathway and interaction resources:
- [this gene product] ([this gene product]) activates [this gene product] [BioGRID, HINT, PhosphoSite, SIGNOR, dbPTM, iPTMnet; PMID 10924358, 15485649, 26999302, 37220641, 15342622]
- MAP2K7 (Dual specificity mitogen-activated protein kinase kinase 7) acts on [this gene product] [HINT, InnateDB, KEGG, PhosphoPoint; PMID 11836244, 15465036]
- MAP2K4 (Dual specificity mitogen-activated protein kinase kinase 4) acts on [this gene product] [InnateDB, PhosphoPoint; PMID 11836244]
- MAP2K6 (Dual specificity mitogen-activated protein kinase kinase 6) acts on [this gene product] [InnateDB, PhosphoPoint; PMID 11836244]
- PKN1 (Serine/threonine-protein kinase N1) activates [this gene product] [SIGNOR, Wang; PMID 17251915]
- TGFBR1 (TGF-beta receptor type-1) acts on [this gene product] [InnateDB, PhosphoPoint; PMID 15465036]
- AR (Androgen receptor) regulates transcription of [this gene product] [HTRIdb; PMID 20610535]
- FOXP3 (Forkhead box protein P3) regulates transcription of [this gene product] [HTRIdb; PMID 20554955]
- Small molecules without a cited paper, each acts on [this gene product]: 216239, 3062316 [CancerDrugsDB]
- URH acts on [this gene product] [ncRDeathDB; PMID 25013376]
- Phosphorylation at Thr161 by [this gene product] [PhosphoSite, SIGNOR, phosphoELM; PMID 15342622]
- Phosphorylation at Thr162 by [this gene product] [PhosphoSite, SIGNOR, phosphoELM; PMID 15342622]
- Phosphorylation at Ser165 by [this gene product] [PhosphoSite, SIGNOR, phosphoELM; PMID 15342622]
- Phosphorylation at Ser636 by [this gene product] [HPRD; PMID 17192257, 18691976]
- Phosphorylation at Ser637 by [this gene product] [HPRD; PMID 16964243, 17322306, 18669648, 18691976, 18767875, 19413330, 19651622]
- Binding partners, no direction known: RPS6KA5 [InnateDB, IntAct, Lit-BM-17; PMID 21988832]; YWHAZ [HINT, InnateDB, IntAct, Lit-BM-17; PMID 33961781, 35271311, 36931259, 21988832]; ZFP1 [HINT, HuRI, IntAct; PMID 31403225, 33961781, 32296183]; ZFP2 [HuRI, IntAct; PMID 25416956, 31515488, 32296183]; ZNF35 [HINT, HuRI; PMID 33961781]; ZNF71 [HINT, HuRI, IntAct; PMID 33961781, 32296183]

Intercellular roles and location: intracellular, receptor
SignaLink pathways: Receptor tyrosine kinase

Target: MAP3K20
Identifier: Q9NYL2
Protein name: Mitogen-activated protein kinase kinase kinase 20